ISG20L2 (Homo sapiens): relations recorded in Comparative Toxicogenomics Database
This database curates links between chemicals and genes. Its gene-to-gene pairs are inferred by rule, often only because both genes are linked to the same chemical, so the cited papers may not show a direct effect.

ISG20L2 is affected by (S)-colchicine [PMID 24211769]; 17beta-estradiol [PMID 20823114, 31614463]; CGP 52608 [PMID 28238834]; adenine [PMID 24211769]; afimoxifene [PMID 21233418]; benzo[a]pyrene [PMID 27901495]; bucladesine [PMID 20823114]; cisplatin [PMID 24211769]; cobalt dichloride [PMID 19320972]; daidzein [PMID 27424125]; daidzein 7-O-beta-D-glucoside [PMID 27424125]; dicrotophos [PMID 28302478]; doxorubicin [PMID 29803840]; estrogen [PMID 21233418]; ethyl methanesulfonate [PMID 23649840, 24211769]; etoposide [PMID 24211769]; formaldehyde [PMID 23649840]; genistein [PMID 27424125]; genistein 7-O-beta-D-glucoside [PMID 27424125]; glycitein [PMID 27424125]; glycitin [PMID 27424125]; hydroxyurea [PMID 24211769]; indometacin [PMID 16984733]; medroxyprogesterone acetate [PMID 20823114]; menadione [PMID 20044591].
ISG20L2 is affected by methyl methanesulfonate [PMID 24211769]; mitomycin C [PMID 24211769]; nickel atom [PMID 24768652, 25583101]; ribonucleotide; sodium arsenite [PMID 28589171, 34032870]; valproic acid [PMID 23179753, 25979313].
ISG20L2 is in a complex with RORA.